YNCE0009C (SGD:S000006618)
Organism: Saccharomyces cerevisiae S288C
Type: Gene Ontology causal activity model

Annotated activities:
- YNCE0009C acts in mitochondrial translation [mutant phenotype: PMID 17560369]
- YNCE0009C acts in translational elongation [curator inference: PMID 9023104]
- YNCE0009C has triplet codon-amino acid adaptor activity [match to sequence model: PMID 9023104]
Other statements:
- YNCE0009C (located in cytosol) [direct assay: PMID 8915539]
- YNCE0009C (located in mitochondrion) [direct assay: PMID 8915539]